Curated chemical-gene interactions, Comparative Toxicogenomics Database (part 1 of 3)
Organism: Rattus norvegicus

The compound results in increased expression of mRNA:
- Alpl, Bglap, Cybb, Ncf1, Ncf2, Nox1, Noxa1, Noxo1, Runx2 (PMID 24080574)
- Casp3, Eif2ak2, Mapk8, Nfkb1, Nlrp3 (PMID 30259999)
- Gclc, Gpx2, Gpx4, Hmox1, Ucp1 (PMID 28027979)
- Cgas, Il18, Il1b, Sting1 (PMID 35235096)
- Ccl2, Il6, Nos2 (PMID 25108154)
- Hspa5, Slc25a20, Sod2 (PMID 24349266)
- Atf4, Ddit3 (PMID 34979142)
- Cyld (PMID 34774660)
- Mir141 (PMID 34897970)
- Parp1 (PMID 19513971)
- Ppargc1a (PMID 23056435)
- Scd (PMID 22413010)
- Tnf (PMID 22713545)

The compound results in increased expression of protein:
- Casp1, Casp3, Eif2ak2 (PMID 30259999)
- Cox4i1, Fasn, Scd (PMID 39142430)
- Bax, Pten (PMID 34897970)
- Becn1, Cyld (PMID 34774660)
- Cgas, Sting1 (PMID 35235096)
- Il18, Nlrp3 (PMID 37244597)
- Ccn2 (PMID 34310909)
- Parp1 (PMID 19513971)
- Slc25a20 (PMID 24349266)
- Sqstm1 (PMID 32278738)
- Tnf (PMID 33604948)

The compound results in decreased expression of protein:
- Bcl2, Notch1, Psen1 (PMID 34897970)
- Fundc1, Lpl, Pnpla2 (PMID 39142430)
- Ccnd1, Ctnnb1 (PMID 34774660)
- Ins1, Sod2 (PMID 28027979)
- Klf15 (PMID 34310909)
- Pdx1 (PMID 19513971)
- Sirt1 (PMID 25108154)
- Slc2a4 (PMID 22713545)
- Syn1 (PMID 37244597)

The compound results in decreased expression of mRNA:
- Adipoq, Arg1, Pparg (PMID 25108154)
- Cox5a (PMID 25436770)
- Psen1 (PMID 34897970)
- Sirt1 (PMID 22968147)
- Sod2 (PMID 28027979)

The compound results in increased phosphorylation of protein:
- Mapk1, Mapk3 (PMID 24080574)
- Gsk3b (PMID 34774660)
- Irf3 (PMID 35235096)
- Mapk8 (PMID 34979142)
- Rela (PMID 25108154)

The compound results in increased activity of protein:
- Casp3, Casp7 (PMID 17194744)
- Casp1 (PMID 37244597)
- Ppara (PMID 10403814)

The compound results in increased cleavage of protein:
- Casp1, Il1b (PMID 39142430)
- Casp3 (PMID 34774660)
- Il18 (PMID 37244597)

The compound results in increased expression of protein modified form:
- Casp3, Map1lc3b (PMID 32278738)
- Casp9 (PMID 34897970)

The compound results in decreased phosphorylation of protein:
- Akt1, Foxo1 (PMID 22819839)

The compound affects the localization of protein:
- Aifm1 (PMID 34774660)

The compound results in increased expression of:
- Bax (PMID 15945276)

The compound results in decreased expression of:
- Bcl2 (PMID 15945276)

The compound results in increased methylation of promoter:
- Cox5a (PMID 25436770)

The compound results in increased localization of protein:
- Foxo1 (PMID 22968147)

The compound results in increased secretion of protein:
- Ins1 (PMID 24349266)

The compound results in increased lipidation of protein:
- Map1lc3b (PMID 34774660)

The compound results in decreased expression of protein modified form:
- Notch1 (PMID 34897970)

Interactions in context:
- Bezafibrate inhibits the reaction [[Oleic Acid co-treated with the compound] results in decreased expression of ACADM mRNA] (PMID 26190035)
- [Oleic Acid co-treated with the compound] results in decreased expression of ACADM mRNA (PMID 26190035)
- quercetin 3-O-glucuronide inhibits the reaction [[Oleic Acid co-treated with the compound] results in decreased expression of ACADM mRNA] (PMID 26190035)
- AICA ribonucleotide inhibits the reaction [the compound results in decreased expression of ADIPOQ mRNA] (PMID 25108154)
- Metformin inhibits the reaction [the compound results in decreased expression of ADIPOQ mRNA] (PMID 25108154)
- Resveratrol inhibits the reaction [the compound results in decreased expression of ADIPOQ mRNA] (PMID 25108154)
- Salicylic Acid inhibits the reaction [the compound results in decreased expression of ADIPOQ mRNA] (PMID 25108154)
- SQSTM1 protein affects the reaction [the compound affects the localization of AIFM1 protein] (PMID 34774660)
- 4-hydroxyisoleucine inhibits the reaction [the compound inhibits the reaction [INS protein results in increased phosphorylation of AKT1 protein]] (PMID 25109277)
- geniposide inhibits the reaction [the compound results in decreased phosphorylation of AKT1 protein] (PMID 22819839)
- the compound inhibits the reaction [INS1 protein results in increased phosphorylation of AKT1 protein] (PMID 22713545)
- the compound inhibits the reaction [INS protein results in increased phosphorylation of AKT1 protein] (PMID 25109277)
- acetovanillone inhibits the reaction [the compound results in increased expression of ALPL mRNA] (PMID 24080574)
- CYBA mutant form inhibits the reaction [the compound results in increased expression of ALPL mRNA] (PMID 24080574)
- U 0126 inhibits the reaction [the compound results in increased expression of ALPL mRNA] (PMID 24080574)
- Ethanol inhibits the reaction [[Oleic Acid co-treated with the compound] results in increased expression of APOB mRNA] (PMID 26854922)
- [Oleic Acid co-treated with the compound] results in increased expression of APOB mRNA (PMID 26854922)
- AICA ribonucleotide inhibits the reaction [the compound results in decreased expression of ARG1 mRNA] (PMID 25108154)
- Metformin inhibits the reaction [the compound results in decreased expression of ARG1 mRNA] (PMID 25108154)
- Resveratrol inhibits the reaction [the compound results in decreased expression of ARG1 mRNA] (PMID 25108154)
- Salicylic Acid inhibits the reaction [the compound results in decreased expression of ARG1 mRNA] (PMID 25108154)
- ATG5 protein promotes the reaction [C1QTNF9 protein inhibits the reaction [the compound results in increased expression of CASP3 protein modified form]] (PMID 32278738)
- 2-(4-morpholinyl)-8-phenyl-4H-1-benzopyran-4-one inhibits the reaction [[Polyribonucleotides results in decreased expression of MIR141 mRNA] inhibits the reaction [the compound results in increased expression of BAX protein]] (PMID 34897970)
- MIR141 mRNA promotes the reaction [the compound results in increased expression of BAX protein] (PMID 34897970)
- N-(N-(3,5-difluorophenacetyl)alanyl)phenylglycine tert-butyl ester inhibits the reaction [[Polyribonucleotides results in decreased expression of MIR141 mRNA] inhibits the reaction [the compound results in increased expression of BAX protein]] (PMID 34897970)
- [Polyribonucleotides results in decreased expression of MIR141 mRNA] inhibits the reaction [the compound results in increased expression of BAX protein] (PMID 34897970)
- 2-(4-morpholinyl)-8-phenyl-4H-1-benzopyran-4-one inhibits the reaction [[Polyribonucleotides results in decreased expression of MIR141 mRNA] inhibits the reaction [the compound results in decreased expression of BCL2 protein]] (PMID 34897970)
- MIR141 mRNA promotes the reaction [the compound results in decreased expression of BCL2 protein] (PMID 34897970)
- N-(N-(3,5-difluorophenacetyl)alanyl)phenylglycine tert-butyl ester inhibits the reaction [[Polyribonucleotides results in decreased expression of MIR141 mRNA] inhibits the reaction [the compound results in decreased expression of BCL2 protein]] (PMID 34897970)
- [Polyribonucleotides results in decreased expression of MIR141 mRNA] inhibits the reaction [the compound results in decreased expression of BCL2 protein] (PMID 34897970)
- acetovanillone inhibits the reaction [the compound results in increased expression of BGLAP mRNA] (PMID 24080574)
- CYBA mutant form inhibits the reaction [the compound results in increased expression of BGLAP mRNA] (PMID 24080574)
- U 0126 inhibits the reaction [the compound results in increased expression of BGLAP mRNA] (PMID 24080574)
- C1QTNF9 protein promotes the reaction [the compound results in increased expression of MAP1LC3B protein modified form] (PMID 32278738)
- C1QTNF9 protein results in decreased susceptibility to the compound (PMID 32278738)
- Cadmium promotes the reaction [the compound results in increased cleavage of CASP1 protein] (PMID 39142430)
- imoxin inhibits the reaction [the compound results in increased expression of CASP1 protein] (PMID 30259999)
- Lead promotes the reaction [the compound results in increased activity of CASP1 protein] (PMID 37244597)
- the compound promotes the reaction [Lead results in increased activity of CASP1 protein] (PMID 37244597)
- SRT1720 inhibits the reaction [Lead promotes the reaction [the compound results in increased activity of CASP1 protein]] (PMID 37244597)
- SRT1720 inhibits the reaction [the compound promotes the reaction [Lead results in increased activity of CASP1 protein]] (PMID 37244597)
- 2-(4-morpholinyl)-8-phenyl-4H-1-benzopyran-4-one inhibits the reaction [[Polyribonucleotides results in decreased expression of MIR141 mRNA] inhibits the reaction [the compound results in increased expression of CASP3 protein modified form]] (PMID 34897970)
- Acetylcysteine inhibits the reaction [the compound results in increased expression of CASP3 mRNA] (PMID 30259999)
- geniposide inhibits the reaction [the compound results in increased expression of and results in increased activity of CASP3 protein] (PMID 22819839)
- imoxin inhibits the reaction [the compound results in increased expression of CASP3 mRNA] (PMID 30259999)
- imoxin inhibits the reaction [the compound results in increased expression of CASP3 protein] (PMID 30259999)
- MIR141 mRNA promotes the reaction [the compound results in increased expression of CASP3 protein modified form] (PMID 34897970)
- N-(N-(3,5-difluorophenacetyl)alanyl)phenylglycine tert-butyl ester inhibits the reaction [[Polyribonucleotides results in decreased expression of MIR141 mRNA] inhibits the reaction [the compound results in increased expression of CASP3 protein modified form]] (PMID 34897970)
- the compound results in increased cleavage of and results in increased activity of CASP3 protein (PMID 22413010)
- the compound results in increased expression of and results in increased activity of CASP3 protein (PMID 22819839)
- parthenolide inhibits the reaction [the compound results in increased expression of CASP3 mRNA] (PMID 30259999)
- [Polyribonucleotides results in decreased expression of MIR141 mRNA] inhibits the reaction [the compound results in increased expression of CASP3 protein modified form] (PMID 34897970)
- pyrazolanthrone inhibits the reaction [the compound results in increased expression of CASP3 mRNA] (PMID 30259999)
- pyrazolanthrone inhibits the reaction [the compound results in increased expression of CASP3 protein] (PMID 30259999)
- SCD1 protein inhibits the reaction [the compound results in increased activity of CASP3 protein] (PMID 22413010)
- SQSTM1 protein affects the reaction [the compound results in increased cleavage of CASP3 protein] (PMID 34774660)
- [T0901317 co-treated with Alitretinoin] promotes the reaction [the compound results in increased activity of CASP3 protein] (PMID 17194744)
- T0901317 promotes the reaction [the compound results in increased activity of CASP3 protein] (PMID 17194744)
- [T0901317 co-treated with Alitretinoin] promotes the reaction [the compound results in increased activity of CASP7 protein] (PMID 17194744)
- T0901317 promotes the reaction [the compound results in increased activity of CASP7 protein] (PMID 17194744)
- 2-(4-morpholinyl)-8-phenyl-4H-1-benzopyran-4-one inhibits the reaction [[Polyribonucleotides results in decreased expression of MIR141 mRNA] inhibits the reaction [the compound results in increased expression of CASP9 protein modified form]] (PMID 34897970)
- MIR141 mRNA promotes the reaction [the compound results in increased expression of CASP9 protein modified form] (PMID 34897970)
- N-(N-(3,5-difluorophenacetyl)alanyl)phenylglycine tert-butyl ester inhibits the reaction [[Polyribonucleotides results in decreased expression of MIR141 mRNA] inhibits the reaction [the compound results in increased expression of CASP9 protein modified form]] (PMID 34897970)
- [Polyribonucleotides results in decreased expression of MIR141 mRNA] inhibits the reaction [the compound results in increased expression of CASP9 protein modified form] (PMID 34897970)
- [Oleic Acid co-treated with the compound co-treated with Ethanol] results in increased activity of CAT protein (PMID 26854922)
- [Oleic Acid co-treated with the compound] results in increased activity of CAT protein (PMID 26854922)
- AICA ribonucleotide inhibits the reaction [the compound results in increased expression of CCL2 mRNA] (PMID 25108154)
- Metformin inhibits the reaction [the compound results in increased expression of CCL2 mRNA] (PMID 25108154)
- Resveratrol inhibits the reaction [the compound results in increased expression of CCL2 mRNA] (PMID 25108154)
- Salicylic Acid inhibits the reaction [the compound results in increased expression of CCL2 mRNA] (PMID 25108154)
- CXCL12 protein inhibits the reaction [the compound results in increased expression of CCN2 protein] (PMID 34310909)
- CXCR7 protein promotes the reaction [CXCL12 protein inhibits the reaction [the compound results in increased expression of CCN2 protein]] (PMID 34310909)
- KLF15 protein promotes the reaction [CXCL12 protein inhibits the reaction [the compound results in increased expression of CCN2 protein]] (PMID 34310909)
- MAPK11 protein promotes the reaction [CXCL12 protein inhibits the reaction [the compound results in increased expression of CCN2 protein]] (PMID 34310909)
- CYLD protein affects the reaction [the compound results in decreased expression of CCND1 protein] (PMID 34774660)
- PKF115-584 inhibits the reaction [CYLD protein affects the reaction [the compound results in decreased expression of CCND1 protein]] (PMID 34774660)
- [the compound co-treated with Sincalide] results in increased expression of CEBPA mRNA (PMID 26873426)
- [the compound co-treated with Sincalide] results in increased expression of CEBPA protein (PMID 26873426)
- Quercetin inhibits the reaction [[Sincalide co-treated with the compound] results in increased expression of CEBPA protein] (PMID 26873426)
- [the compound co-treated with Sincalide] results in increased expression of CEBPB mRNA (PMID 26873426)
- [the compound co-treated with Sincalide] results in increased expression of CEBPB protein (PMID 26873426)
- Quercetin inhibits the reaction [[Sincalide co-treated with the compound] results in increased expression of CEBPB protein] (PMID 26873426)
- Cadmium promotes the reaction [the compound results in increased expression of COX4 protein] (PMID 39142430)
- Decitabine inhibits the reaction [the compound results in decreased expression of COX5A mRNA] (PMID 25436770)
- Decitabine inhibits the reaction [the compound results in increased methylation of COX5A promoter] (PMID 25436770)
- Bezafibrate inhibits the reaction [[Oleic Acid co-treated with the compound] results in decreased expression of CPT1A mRNA] (PMID 26190035)
- Ethanol inhibits the reaction [[Oleic Acid co-treated with the compound] results in increased expression of CPT1A protein] (PMID 26854922)
- [Oleic Acid co-treated with the compound] results in decreased expression of CPT1A mRNA (PMID 26190035)
- [Oleic Acid co-treated with the compound] results in increased expression of CPT1A mRNA (PMID 25048947)
- [Oleic Acid co-treated with the compound] results in increased expression of CPT1A protein (PMID 26854922)
- quercetin 3-O-glucuronide inhibits the reaction [[Oleic Acid co-treated with the compound] results in decreased expression of CPT1A mRNA] (PMID 26190035)
- tetrabromobisphenol A promotes the reaction [[Oleic Acid co-treated with the compound] results in increased expression of CPT1A mRNA] (PMID 25048947)
- Triiodothyronine promotes the reaction [[Oleic Acid co-treated with the compound] results in increased expression of CPT1A mRNA] (PMID 25048947)
- CYLD protein affects the reaction [the compound results in decreased expression of CTNNB1 protein] (PMID 34774660)
- CXCL12 protein inhibits the reaction [the compound results in decreased expression of KLF15 protein] (PMID 34310909)
- CXCR7 protein promotes the reaction [CXCL12 protein inhibits the reaction [the compound results in decreased expression of KLF15 protein]] (PMID 34310909)
- MAPK11 protein promotes the reaction [CXCL12 protein inhibits the reaction [the compound results in decreased expression of KLF15 protein]] (PMID 34310909)
- CYBA mutant form inhibits the reaction [the compound results in increased expression of RUNX2 mRNA] (PMID 24080574)
- CYBA mutant form inhibits the reaction [the compound results in increased phosphorylation of MAPK1 protein] (PMID 24080574)
- CYBA mutant form inhibits the reaction [the compound results in increased phosphorylation of MAPK3 protein] (PMID 24080574)
- acetovanillone inhibits the reaction [the compound results in increased expression of CYBB mRNA] (PMID 24080574)
- U 0126 inhibits the reaction [the compound results in increased expression of CYBB mRNA] (PMID 24080574)
- CYLD protein affects the reaction [the compound results in increased expression of SQSTM1 protein] (PMID 34774660)
- CYLD protein affects the reaction [the compound results in increased phosphorylation of GSK3B protein] (PMID 34774660)
- PKF115-584 inhibits the reaction [CYLD protein affects the reaction [the compound results in increased expression of SQSTM1 protein]] (PMID 34774660)
- PKF115-584 inhibits the reaction [CYLD protein affects the reaction [the compound results in increased phosphorylation of GSK3B protein]] (PMID 34774660)
- Ethanol inhibits the reaction [[Oleic Acid co-treated with the compound] results in increased expression of CYP2E1 mRNA] (PMID 26854922)
- [Oleic Acid co-treated with the compound] inhibits the reaction [Ethanol results in increased expression of CYP2E1 mRNA] (PMID 26854922)
- [Oleic Acid co-treated with the compound] results in increased expression of CYP2E1 mRNA (PMID 26854922)
- [Oleic Acid co-treated with the compound co-treated with Ethanol] results in decreased expression of CYP4A1 mRNA (PMID 26854922)
- Scopoletin inhibits the reaction [the compound results in increased expression of DDIT3 mRNA] (PMID 34979142)
- imoxin inhibits the reaction [the compound results in increased expression of EIF2AK2 mRNA] (PMID 30259999)
- imoxin inhibits the reaction [the compound results in increased expression of EIF2AK2 protein] (PMID 30259999)
- [the compound co-treated with Sincalide] results in increased expression of ERN1 mRNA (PMID 26873426)
- [the compound co-treated with Sincalide] results in increased expression of ERN1 protein (PMID 26873426)
- Quercetin inhibits the reaction [[Sincalide co-treated with the compound] results in increased expression of ERN1 protein] (PMID 26873426)
- [Oleic Acid co-treated with the compound] results in increased expression of FAS mRNA (PMID 26190035)
- quercetin 3-O-glucuronide inhibits the reaction [[Oleic Acid co-treated with the compound] results in increased expression of FAS mRNA] (PMID 26190035)
- Cadmium promotes the reaction [the compound results in increased expression of FASN protein] (PMID 39142430)
- [Oleic Acid co-treated with the compound] inhibits the reaction [Ethanol results in increased expression of FASN mRNA] (PMID 26854922)
- [Oleic Acid co-treated with the compound] results in decreased expression of FASN mRNA (PMID 26854922)
- geniposide inhibits the reaction [the compound results in decreased phosphorylation of FOXO1 protein] (PMID 22819839)
- Resveratrol inhibits the reaction [the compound results in increased localization of FOXO1 protein] (PMID 22968147)
- Cadmium promotes the reaction [the compound results in decreased expression of FUNDC1 protein] (PMID 39142430)
- 4-hydroxyisoleucine inhibits the reaction [the compound inhibits the reaction [INS protein results in increased phosphorylation of GSK3B protein]] (PMID 25109277)
- the compound inhibits the reaction [INS protein results in increased phosphorylation of GSK3B protein] (PMID 25109277)
- [7-hydroxycoumarin co-treated with the compound] results in increased expression of HSPA5 mRNA (PMID 34979142)
- [Scopoletin co-treated with the compound] results in increased expression of HSPA5 mRNA (PMID 34979142)
- Lead promotes the reaction [the compound results in increased cleavage of IL18 protein] (PMID 37244597)
- Lead promotes the reaction [the compound results in increased expression of IL18 protein] (PMID 37244597)
- the compound promotes the reaction [Lead results in increased cleavage of IL18 protein] (PMID 37244597)
- the compound results in increased expression of and results in increased secretion of IL18 protein (PMID 35235096)
- SRT1720 inhibits the reaction [Lead promotes the reaction [the compound results in increased expression of IL18 protein]] (PMID 37244597)
- STING1 protein promotes the reaction [the compound results in increased secretion of IL18 protein] (PMID 35235096)
- Cadmium promotes the reaction [the compound results in increased cleavage of IL1B protein] (PMID 39142430)
- [Oleic Acid co-treated with the compound] results in increased expression of IL1B protein (PMID 26190035)
- [the compound co-treated with Sincalide] results in increased expression of IL1B mRNA (PMID 26873426)
- [the compound co-treated with Sincalide] results in increased expression of IL1B protein (PMID 26873426)
- the compound results in increased expression of and results in increased secretion of IL1B protein (PMID 35235096)
- quercetin 3-O-glucuronide inhibits the reaction [[Oleic Acid co-treated with the compound] results in increased expression of IL1B protein] (PMID 26190035)
- Quercetin inhibits the reaction [[Sincalide co-treated with the compound] results in increased expression of IL1B protein] (PMID 26873426)
- STING1 protein promotes the reaction [the compound results in increased expression of and results in increased secretion of IL1B protein] (PMID 35235096)
- 3'-O-(4-benzoyl)benzoyladenosine 5'-triphosphate promotes the reaction [[Oleic Acid co-treated with the compound] results in increased secretion of IL6 protein] (PMID 25348860)
- Acetylcysteine inhibits the reaction [the compound results in increased expression of IL6 mRNA] (PMID 30259999)
- Adenosine Triphosphate promotes the reaction [[Oleic Acid co-treated with the compound] results in increased secretion of IL6 protein] (PMID 25348860)
- AICA ribonucleotide inhibits the reaction [the compound results in increased expression of IL6 mRNA] (PMID 25108154)
- coomassie Brilliant Blue inhibits the reaction [3'-O-(4-benzoyl)benzoyladenosine 5'-triphosphate promotes the reaction [[Oleic Acid co-treated with the compound] results in increased secretion of IL6 protein]] (PMID 25348860)
- coomassie Brilliant Blue inhibits the reaction [Adenosine Triphosphate promotes the reaction [[Oleic Acid co-treated with the compound] results in increased secretion of IL6 protein]] (PMID 25348860)
- imoxin inhibits the reaction [the compound results in increased expression of IL6 mRNA] (PMID 30259999)
- Metformin inhibits the reaction [the compound results in increased expression of IL6 mRNA] (PMID 25108154)
- [Oleic Acid co-treated with the compound] results in increased secretion of IL6 protein (PMID 25348860)
- [the compound co-treated with Sincalide] results in increased expression of IL6 mRNA (PMID 26873426)
- [the compound co-treated with Sincalide] results in increased expression of IL6 protein (PMID 26873426)
- parthenolide inhibits the reaction [the compound results in increased expression of IL6 mRNA] (PMID 30259999)
- pyrazolanthrone inhibits the reaction [the compound results in increased expression of IL6 mRNA] (PMID 30259999)
- Quercetin inhibits the reaction [[Sincalide co-treated with the compound] results in increased expression of IL6 protein] (PMID 26873426)
- Resveratrol inhibits the reaction [3'-O-(4-benzoyl)benzoyladenosine 5'-triphosphate promotes the reaction [[Oleic Acid co-treated with the compound] results in increased secretion of IL6 protein]] (PMID 25348860)
- Resveratrol inhibits the reaction [Adenosine Triphosphate promotes the reaction [[Oleic Acid co-treated with the compound] results in increased secretion of IL6 protein]] (PMID 25348860)
- Resveratrol inhibits the reaction [the compound results in increased expression of IL6 mRNA] (PMID 25108154)
- Salicylic Acid inhibits the reaction [the compound results in increased expression of IL6 mRNA] (PMID 25108154)
- SB 203580 inhibits the reaction [3'-O-(4-benzoyl)benzoyladenosine 5'-triphosphate promotes the reaction [[Oleic Acid co-treated with the compound] results in increased secretion of IL6 protein]] (PMID 25348860)
- SB 203580 inhibits the reaction [Adenosine Triphosphate promotes the reaction [[Oleic Acid co-treated with the compound] results in increased secretion of IL6 protein]] (PMID 25348860)
- 4-hydroxyisoleucine inhibits the reaction [the compound inhibits the reaction [INS protein affects the localization of SLC2A4 protein]] (PMID 25109277)
- 4-hydroxyisoleucine inhibits the reaction [the compound inhibits the reaction [INS protein results in increased phosphorylation of and results in increased activity of MAPK1 protein]] (PMID 25109277)
- 4-hydroxyisoleucine inhibits the reaction [the compound inhibits the reaction [INS protein results in increased phosphorylation of and results in increased activity of MAPK3 protein]] (PMID 25109277)
- 4-hydroxyisoleucine inhibits the reaction [the compound inhibits the reaction [INS protein results in increased phosphorylation of and results in increased activity of MAPK8 protein]] (PMID 25109277)
- 4-hydroxyisoleucine inhibits the reaction [the compound inhibits the reaction [INS protein results in increased phosphorylation of and results in increased activity of MAPK9 protein]] (PMID 25109277)
- 4-hydroxyisoleucine inhibits the reaction [the compound inhibits the reaction [INS protein results in increased phosphorylation of IRS1 protein]] (PMID 25109277)
- 4-hydroxyisoleucine inhibits the reaction [the compound inhibits the reaction [INS protein results in increased phosphorylation of TBC1D4 protein]] (PMID 25109277)
- [the compound co-treated with sodium bisulfide] inhibits the reaction [INS protein results in increased phosphorylation of RPS6KB1 protein] (PMID 35577173)
- the compound inhibits the reaction [INS protein affects the localization of SLC2A4 protein] (PMID 25109277)
- the compound inhibits the reaction [INS protein results in increased phosphorylation of and results in increased activity of MAPK1 protein] (PMID 25109277)
- the compound inhibits the reaction [INS protein results in increased phosphorylation of and results in increased activity of MAPK3 protein] (PMID 25109277)
- the compound inhibits the reaction [INS protein results in increased phosphorylation of and results in increased activity of MAPK8 protein] (PMID 25109277)
- the compound inhibits the reaction [INS protein results in increased phosphorylation of and results in increased activity of MAPK9 protein] (PMID 25109277)
- the compound inhibits the reaction [INS protein results in increased phosphorylation of IRS1 protein] (PMID 25109277)
- the compound inhibits the reaction [INS protein results in increased phosphorylation of TBC1D4 protein] (PMID 25109277)
- the compound inhibits the reaction [INS protein results in increased uptake of Glucose] (PMID 35577173)
- Exenatide inhibits the reaction [the compound inhibits the reaction [Glucose results in increased secretion of INS1 protein]] (PMID 27939242)
- the compound inhibits the reaction [Glucose results in increased secretion of INS1 protein] (PMID 27939242, 28027979)
- the compound inhibits the reaction [INS1 protein results in increased uptake of Deoxyglucose] (PMID 22713545)
- the compound promotes the reaction [Glucose results in increased secretion of INS1 protein] (PMID 24349266)
- Quercetin inhibits the reaction [the compound inhibits the reaction [INS1 protein results in increased uptake of Deoxyglucose]] (PMID 22713545)
- Cadmium promotes the reaction [the compound results in decreased expression of LPL protein] (PMID 39142430)
- 7-hydroxycoumarin inhibits the reaction [the compound results in increased phosphorylation of MAPK1 protein] (PMID 34979142)
- acetovanillone inhibits the reaction [the compound results in increased phosphorylation of MAPK1 protein] (PMID 24080574)
- Scopoletin inhibits the reaction [the compound results in increased phosphorylation of MAPK1 protein] (PMID 34979142)
- U 0126 inhibits the reaction [the compound results in increased phosphorylation of MAPK1 protein] (PMID 24080574)
- 7-hydroxycoumarin inhibits the reaction [the compound results in increased phosphorylation of MAPK3 protein] (PMID 34979142)
- acetovanillone inhibits the reaction [the compound results in increased phosphorylation of MAPK3 protein] (PMID 24080574)
- Scopoletin inhibits the reaction [the compound results in increased phosphorylation of MAPK3 protein] (PMID 34979142)
- U 0126 inhibits the reaction [the compound results in increased phosphorylation of MAPK3 protein] (PMID 24080574)
- 7-hydroxycoumarin inhibits the reaction [the compound results in increased phosphorylation of MAPK8 protein] (PMID 34979142)
- Acetylcysteine inhibits the reaction [the compound results in increased expression of MAPK8 mRNA] (PMID 30259999)
- imoxin inhibits the reaction [the compound results in increased expression of and results in increased phosphorylation of MAPK8 protein] (PMID 30259999)

Compound: Palmitic Acid (MeSH D019308)
